Data on one enzyme class from the literature (BRENDA)
Reaction: dimethyl sulfone + FMNH2 + O2 = methanesulfinate + formaldehyde + FMN + H2O

Natural substrates and products:
- dimethyl sulfone + FMNH2 + O2 -> methanesulfinate + formaldehyde + FMN + H2O; Pseudomonas fluorescens, Pseudomonas fluorescens Pf0-1 [Wicht 2016]

Substrates and products:
- dimethyl sulfone + FMNH2 + O2 -> methanesulfinate + formaldehyde + FMN + H2O; Pseudomonas putida, Pseudomonas putida DS1 [Endoh 2005]

Cofactors:
- FMNH2; Pseudomonas fluorescens [Wicht 2016]

Function:
- physiological function (enzyme SfnG functions as a flavoprotein monooxygenase and converts DMSO2 to methanesulfinate in the presence of FMN, NADH, and FMN reductase MsuE); Pseudomonas fluorescens [Wicht 2016]
- physiological function (the sfnG product is essential for dimethyl sulfone utilization by Pseudomonas putida DS1. SfnG is an FMNH2-dependent DMSO2 monooxygenase that converts DMSO2 to methanesulfinate. A SfnG mutant is still able to utilize methionine sulfone as a sulfur source); Pseudomonas putida [Endoh 2005]

Expression:
- expression of the sfnFG operon is directly activated by the binding of sigma54-dependent transcriptional activator SfnR at its upstream region; Pseudomonas putida [Endoh 2005]

Subunits:
- x * 40000, SDS-PAGE; Pseudomonas fluorescens [Wicht 2016]

Molecular weight:
- 40000 Da (x * 40000, SDS-PAGE); Pseudomonas fluorescens [Wicht 2016]

Cloning:
- expression in Escherichia coli; Pseudomonas fluorescens, Pseudomonas putida [Wicht 2016, Endoh 2005]

Enzyme: EC 1.14.14.35: dimethylsulfone monooxygenase.
Class: Oxidoreductases > Acting on paired donors, with incorporation or reduction of molecular oxygen > With reduced flavin or flavoprotein as one donor, and incorporation of one atom of oxygen into the other donor
Synonyms: Pfl01_2879, sfnG
MetaCyc pathways: dimethyl sulfide degradation II (oxidation)
Protein:
- sfnG (Q3KC85); Pseudomonas fluorescens, Pseudomonas fluorescens Pf0-1 [Wicht 2016]
- sfnG (Q65YW9); Pseudomonas putida, Pseudomonas putida DS1 [Endoh 2005]
Names used:
- Pfl01_2879; Pseudomonas fluorescens [Wicht 2016]
- sfnG; Pseudomonas fluorescens, Pseudomonas putida [Wicht 2016, Endoh 2005]

References:
[Wicht 2016] Wicht, D.K. The reduced flavin-dependent monooxygenase SfnG converts dimethylsulfone to methanesulfinate (2016), Arch. Biochem. Biophys., 604, 159-166.
[Endoh 2005] Endoh, T.; Habe, H.; Nojiri, H.; Yamane, H.; Omori, T. The sigma54-dependent transcriptional activator SfnR regulates the expression of the Pseudomonas putida sfnFG operon responsible for dimethyl sulphone utilization (2005), Mol. Microbiol., 55, 897-911.